Reaction: L-sorbose:acceptor 1-oxidoreductase
KEGG reaction R09551

Equation:
L-Sorbose + Acceptor <=> L-Sorbosone + Reduced acceptor

Compounds:
* Acceptor (C00028)
* Reduced acceptor (C00030)
* L-Sorbose (C00247, C6H12O6)
* L-Sorbosone (C19679, C6H10O6)

Substrate-product pairs:
* L-Sorbose / L-Sorbosone (RC02560)

Enzymes:
* L-sorbose 1-dehydrogenase (EC 1.1.99.32)

Cross-references:
* RHEA: 24881
